Pathway figure: Antigen processing and presentation pathway
Paper: Identification of collaboration patterns of dysfunctional pathways in breast cancer. Xinyong Zhu, et al. Int J Clin Exp Pathol. 2014;7(7):3853-3864. PMC4128997, Figure 2
Automatic matches of the figure's words to Homo sapiens gene names (unchecked): IFNG, CANX, CALR, TAPBP, B2M, CTSB, CD4, CIITA

Caption: The antigen processing and presentation pathway. *Genes with red are differentially expressed genes while genes with green are non-differentially expressed genes.
